Torres2019 - Contextualized P. pastoris GSMM under glucose growth and various oxygenation levels (BioModels MODEL1910040001): Arabinose Metabolism
Organism: Komagataella pastoris
4 reactions and 4 genes.

reaction | equation | compartment | EC | gene rule | PMID
ARAB1D2: D-arabinose 1-dehydrogenase (NADP) | NADP + D-Arabinose -> H+ + NADPH + D-Arabinono-1,4-lactone | cytosol | 1.1.1.117 | - | -
ARAB14LO: D-arabinono-1,4-lactone oxidase | Oxygen + D-Arabinono-1,4-lactone <-> H2O2 + D-erythro-Ascorbate | cytosol | 1.1.3.37 | COBRAProtein285 [PAS_chr2-1_0197] | -
ARAB1D1: D-arabinose 1-dehydrogenase (NAD-dependent) | NAD+ + D-Arabinose -> H+ + NADH + D-Arabinono-1,4-lactone | cytosol | 1.1.1.117 | COBRAProtein90 [PAS_chr2-1_0775] | -
ARABR: arabinose reductase | H+ + NADPH + L-Arabinose -> NADP + L-Arabinitol | cytosol | 1.1.1.21 | COBRAProtein142 [PAS_chr2-1_0573] or COBRAProtein106 [PAS_chr3_0744] | -